ADP-L-glycero-β-D-manno-heptose biosynthesis

Organisms with evidence: Escherichia coli str. K-12 substr. MG1655, Aneurinibacillus thermoaerophilus
Source: MetaCyc

Steps:
1. D-sedoheptulose 7-phosphate => D-glycero-D-manno-heptose 7-phosphate (EC 5.3.1.28; RXN0-4301)
   enzyme: D-sedoheptulose 7-phosphate isomerase [Escherichia coli], encoded by gmhA (b0222); located in cytosol
   enzyme: D-sedoheptulose 7-phosphate isomerase [Aneurinibacillus thermoaerophilus], encoded by gmhA (Q9AGY7)
2. D-glycero-D-manno-heptose 7-phosphate + ATP => H+ + D-glycero-β-D-manno-heptose 1,7-bisphosphate + ADP (EC 2.7.1.167; RXN0-4341)
   enzyme: heptose 7-phosphate kinase [Escherichia coli], encoded by hldE (b3052); cofactors: Mn2+, Mg2+; activated by K+; located in cytosol
3. D-glycero-β-D-manno-heptose 1,7-bisphosphate + H2O => D-glycero-β-D-manno-heptose 1-phosphate + phosphate (EC 3.1.3.82; RXN0-4361)
   enzyme: D-glycero-β-D-manno-heptose-1,7-bisphosphate 7-phosphatase [Escherichia coli], encoded by gmhB (b0200); cofactors: Mg2+; inhibited by L-histidinol phosphate (noncompetitive); located in cytosol
4. H+ + D-glycero-β-D-manno-heptose 1-phosphate + ATP => ADP-D-glycero-β-D-manno-heptose + diphosphate (EC 2.7.7.70; RXN0-4342)
   enzyme: heptose 1-phosphate adenyltransferase [Escherichia coli], encoded by hldE (b3052); located in cytosol
5. ADP-D-glycero-β-D-manno-heptose => ADP-L-glycero-β-D-manno-heptose (EC 5.1.3.20; 5.1.3.20-RXN)
   enzyme: ADP-L-glycero-D-mannoheptose 6-epimerase [Escherichia coli], encoded by rfaD (b3619); cofactors: NADP+; inhibited by ADP-α-D-glucose, ADP; located in cytosol

Genes (4): gmhA, hldE, gmhB, rfaD

Identifier: PWY0-1241
Synonyms: ADP-L-glycero-β-D-manno-heptose biosynthesis
Pathway class: ADP-sugar Biosynthesis
Linked pathways: ADP-L-glycero-β-D-manno-heptose -> lipid A-core biosynthesis (E. coli K-12)
Expected taxonomic range: Pseudomonadota
Key reactions: ADP-L-glycero-D-mannoheptose 6-epimerase
